iECW_1372: Cofactor and Prosthetic Group Biosynthesis (part 1 of 2)
Organism: Escherichia coli W
228 reactions and 190 genes.

1. Acyl-carrier protein synthase, EC 2.7.8.7
   Apoprotein + CoA => Acyl carrier protein + H+ + Adenosine 3',5'-bisphosphate  (cytosol)
   Genes: acpT [ECW_m3736] or acpS [ECW_m2791]

2. 4-amino-4-deoxychorismate synthase, EC 2.6.1.85
   Chorismate + L-Glutamine => 4-amino-4-deoxychorismate + L-Glutamate  (cytosol)
   Genes: pabA [ECW_m3616] and pabB [ECW_m1982]

3. 4-aminobenzoate synthase, EC 4.1.3.38
   4-amino-4-deoxychorismate => 4-Aminobenzoate + H+ + Pyruvate  (cytosol)
   Genes: pabC [ECW_m1204]

4. Dihydropteroate synthase, EC 2.5.1.15
   4-Aminobenzoate + 6-hydroxymethyl-dihydropterin pyrophosphate => Dihydropteroate + Diphosphate  (cytosol)
   Genes: folP [ECW_m3449]

5. Dihydrofolate synthase, EC 6.3.2.12, 6.3.2.17
   ATP + Dihydropteroate + L-Glutamate => ADP + 7,8-Dihydrofolate + H+ + Phosphate  (cytosol)
   Genes: folC [ECW_m2504]

6. Dihydrofolate reductase, EC 1.5.1.3
   7,8-Dihydrofolate + H+ + NADPH <=> NADP+ + 5,6,7,8-Tetrahydrofolate  (cytosol)
   Genes: folM [ECW_m1771] or folA [ECW_m0048]

7. 1-deoxy-D-xylulose 5-phosphate synthase, EC 2.2.1.7
   Glyceraldehyde 3-phosphate + H+ + Pyruvate => CO2 + 1-deoxy-D-xylulose 5-phosphate  (cytosol)
   Genes: dxs [ECW_m0489]

8. 1-deoxy-D-xylulose reductoisomerase, EC 1.1.1.267
   1-deoxy-D-xylulose 5-phosphate + H+ + NADPH => 2-C-methyl-D-erythritol 4-phosphate + NADP+  (cytosol)
   Genes: dxr [ECW_m0169]

9. 2-C-methyl-D-erythritol 4-phosphate cytidylyltransferase, EC 2.7.7.60
   2-C-methyl-D-erythritol 4-phosphate + CTP + H+ => 4-(cytidine 5'-diphospho)-2-C-methyl-D-erythritol + Diphosphate  (cytosol)
   Genes: ispD [ECW_m2953]

10. 4-(cytidine 5'-diphospho)-2-C-methyl-D-erythritol kinase, EC 2.7.1.148
   4-(cytidine 5'-diphospho)-2-C-methyl-D-erythritol + ATP => 2-phospho-4-(cytidine 5'-diphospho)-2-C-methyl-D-erythritol + ADP + H+  (cytosol)
   Genes: ispE [ECW_m1294]

11. 2-C-methyl-D-erythritol 2,4-cyclodiphosphate synthase, EC 4.6.1.12
   2-phospho-4-(cytidine 5'-diphospho)-2-C-methyl-D-erythritol => 2-C-methyl-D-erythritol 2,4-cyclodiphosphate + CMP  (cytosol)
   Genes: ispF [ECW_m2952]

12. 2C-methyl-D-erythritol 2,4 cyclodiphosphate dehydratase
   2-C-methyl-D-erythritol 2,4-cyclodiphosphate + 2 Flavodoxin reduced + H+ => 2 Flavodoxin semi oxidized + 1-hydroxy-2-methyl-2-(E)-butenyl 4-diphosphate + H2O  (cytosol)
   Genes: (fldB [ECW_m3148] and ispG [ECW_m2740]) or (fldA [ECW_m0737] and ispG [ECW_m2740])

13. 1-hydroxy-2-methyl-2-(E)-butenyl 4-diphosphate reductase (dmpp), EC 1.17.1.2
   1-hydroxy-2-methyl-2-(E)-butenyl 4-diphosphate + H+ + NADH => Dimethylallyl diphosphate + H2O + NAD+  (cytosol)
   Genes: ispH [ECW_m0028]

14. Dimethylallyltranstransferase, EC 2.5.1.1
   Dimethylallyl diphosphate + Isopentenyl diphosphate => Geranyl diphosphate + Diphosphate  (cytosol)
   Genes: ispA [ECW_m0490]

15. Geranyltranstransferase, EC 2.5.1.10
   Geranyl diphosphate + Isopentenyl diphosphate => Farnesyl diphosphate + Diphosphate  (cytosol)
   Genes: ispA [ECW_m0490]

16. Heme O synthase, EC 2.5.1.-
   Farnesyl diphosphate + H2O + Protoheme => Heme O + Diphosphate  (cytosol)
   Genes: cyoE [ECW_m0500]

17. Octaprenyl pyrophosphate synthase, EC 2.5.1.90
   Farnesyl diphosphate + 5 Isopentenyl diphosphate => All-trans-Octaprenyl diphosphate + 5 Diphosphate  (cytosol)
   Genes: ispB [ECW_m3459]

18. 1,4-dihydroxy-2-naphthoate octaprenyltransferase, EC 2.5.1.74
   1,4-Dihydroxy-2-naphthoate + H+ + All-trans-Octaprenyl diphosphate => 2-Demethylmenaquinol 8 + CO2 + Diphosphate  (cytosol)
   Genes: menA [ECW_m4282]

19. S-adenosylmethione:2-demthylmenaquinole methyltransferase (menaquinone 8), EC 2.1.1.163
   2-Demethylmenaquinol 8 + S-Adenosyl-L-methionine => S-Adenosyl-L-homocysteine + H+ + Menaquinol 8  (cytosol)
   Genes: ubiE [ECW_m4135]

20. Hydroxybenzoate octaprenyltransferase, EC 2.5.1.39
   4-Hydroxybenzoate + All-trans-Octaprenyl diphosphate => 3-Octaprenyl-4-hydroxybenzoate + Diphosphate  (cytosol)
   Genes: ubiA [ECW_m4406]

21. Octaprenyl-hydroxybenzoate decarboxylase, EC 4.1.1.98
   3-Octaprenyl-4-hydroxybenzoate + H+ => 2-Octaprenylphenol + CO2  (cytosol)
   Genes: ubiD [ECW_m4143] and ubiX [ECW_m2500]

22. 2-Octaprenylphenol hydroxylase
   2-Octaprenylphenol + 0.5 O2 => 2-Octaprenyl-6-hydroxyphenol  (cytosol)
   Genes: ubiB [ECW_m4137]

23. 2-octaprenyl-6-hydroxyphenol methylase, EC 2.1.1.222
   2-Octaprenyl-6-hydroxyphenol + S-Adenosyl-L-methionine => 2-Octaprenyl-6-methoxyphenol + S-Adenosyl-L-homocysteine + H+  (cytosol)
   Genes: ubiG [ECW_m2427]

24. 2-octaprenyl-6-methoxyphenol hydroxylase
   2-Octaprenyl-6-methoxyphenol + 0.5 O2 => 2-Octaprenyl-6-methoxy-1,4-benzoquinol  (cytosol)
   Genes: ubiH [ECW_m3160]

25. 2-Octaprenyl-6-methoxy-benzoquinol methylase, EC 2.1.1.201
   2-Octaprenyl-6-methoxy-1,4-benzoquinol + S-Adenosyl-L-methionine => 2-Octaprenyl-3-methyl-6-methoxy- 1,4-benzoquinol + S-Adenosyl-L-homocysteine + H+  (cytosol)
   Genes: ubiE [ECW_m4135]

26. 2-Octaprenyl-3-methyl-6-methoxy-1,4-benzoquinol hydroxylase
   2-Octaprenyl-3-methyl-6-methoxy- 1,4-benzoquinol + 0.5 O2 => 2-Octaprenyl-3-methyl-5-hydroxy-6-methoxy-1,4-benzoquinol  (cytosol)
   Genes: ubiF [ECW_m0717]

27. 3-Dimethylubiquinonol 3-methyltransferase, EC 2.1.1.64
   2-Octaprenyl-3-methyl-5-hydroxy-6-methoxy-1,4-benzoquinol + S-Adenosyl-L-methionine => S-Adenosyl-L-homocysteine + H+ + Ubiquinol-8  (cytosol)
   Genes: ubiG [ECW_m2427]

28. 2-Octaprenyl-3-methyl-6-methoxy-1,4-benzoquinol hydroxylase (anaerobic)
   2-Octaprenyl-3-methyl-6-methoxy- 1,4-benzoquinol + 2 ATP + 3 H2O + NAD+ => 2-Octaprenyl-3-methyl-5-hydroxy-6-methoxy-1,4-benzoquinol + 2 ADP + 3 H+ + NADH + 2 Phosphate  (cytosol)

29. 2-octaprenyl-6-methoxyphenol hydroxylase (anaerobic)
   2-Octaprenyl-6-methoxyphenol + 2 ATP + 3 H2O + NAD+ => 2-Octaprenyl-6-methoxy-1,4-benzoquinol + 2 ADP + 3 H+ + NADH + 2 Phosphate  (cytosol)

30. 2-Octaprenylphenol hydroxylase (anaerobic)
   2-Octaprenylphenol + 2 ATP + 3 H2O + NAD+ => 2-Octaprenyl-6-hydroxyphenol + 2 ADP + 3 H+ + NADH + 2 Phosphate  (cytosol)

31. Undecaprenyl diphosphate synthase, EC 2.5.1.31
   Farnesyl diphosphate + 8 Isopentenyl diphosphate => 8 Diphosphate + Undecaprenyl diphosphate  (cytosol)
   Genes: uppS [ECW_m0170]

32. Isopentenyl-diphosphate D-isomerase, EC 5.3.3.2
   Isopentenyl diphosphate <=> Dimethylallyl diphosphate  (cytosol)
   Genes: idi [ECW_m3142]

33. 1-hydroxy-2-methyl-2-(E)-butenyl 4-diphosphate reductase (ipdp), EC 1.17.1.2
   1-hydroxy-2-methyl-2-(E)-butenyl 4-diphosphate + H+ + NADH => H2O + Isopentenyl diphosphate + NAD+  (cytosol)
   Genes: ispH [ECW_m0028]

34. 2C-methyl-D-erythritol 2,4 cyclodiphosphate dehydratase
   2-C-methyl-D-erythritol 2,4-cyclodiphosphate + NADH => 1-hydroxy-2-methyl-2-(E)-butenyl 4-diphosphate + H2O + NAD+  (cytosol)
   Genes: eutB [ECW_m2669]

35. Pyridoxine 5'-phosphate synthase
   1-deoxy-D-xylulose 5-phosphate + NAD+ + O-Phospho-4-hydroxy-L-threonine => CO2 + 2 H2O + H+ + NADH + Pyridoxine 5'-phosphate + Phosphate  (cytosol)
   Genes: pdxA [ECW_m0052] and pdxJ [ECW_m2792]

36. Pyridoxine 5'-phosphate oxidase (anaerboic
   NAD+ + Pyridoxine 5'-phosphate => H+ + NADH + Pyridoxal 5'-phosphate  (cytosol)

37. D-alanine transaminase
   D-Alanine + Pyridoxal 5'-phosphate => Pyridoxamine 5'-phosphate + Pyruvate  (cytosol)
   Genes: glyA [ECW_m2777] or ltaE [ECW_m0979]

38. Hypothetical enyme, EC 3.1.3.74
   H2O + Pyridoxamine 5'-phosphate => Phosphate + Pyridoxamine  (cytosol)

39. Pyridoxamine kinase, EC 2.7.1.35
   ATP + Pyridoxamine => ADP + H+ + Pyridoxamine 5'-phosphate  (cytosol)
   Genes: pdxK [ECW_m2647]

40. Pyridoxamine 5'-phosphate oxidase, EC 1.4.3.5
   H2O + O2 + Pyridoxamine 5'-phosphate => Hydrogen peroxide + Ammonium + Pyridoxal 5'-phosphate  (cytosol)
   Genes: pdxH [ECW_m1806]

41. Alanine transaminase
   L-Alanine + Pyridoxal 5'-phosphate => Pyridoxamine 5'-phosphate + Pyruvate  (cytosol)
   Genes: ltaE [ECW_m0979] or glyA [ECW_m2777]

42. Pyridoxal 5-phosphate phosphatase, EC 3.1.3.74
   H2O + Pyridoxal 5'-phosphate => Phosphate + Pyridoxal  (cytosol)
   Genes: cof [ECW_m0518] or yigL [ECW_m4128] or ybhA [ECW_m0821]

43. Pyridoxal kinase, EC 2.7.1.35
   ATP + Pyridoxal => ADP + H+ + Pyridoxal 5'-phosphate  (cytosol)
   Genes: pdxY [ECW_m1804] or pdxK [ECW_m2647]

44. Pyridoxine 5'-phosphate oxidase, EC 1.4.3.5
   O2 + Pyridoxine 5'-phosphate => Hydrogen peroxide + Pyridoxal 5'-phosphate  (cytosol)
   Genes: pdxH [ECW_m1806]

45. Pyridoxine 5-phosphate phosphatase, EC 3.1.3.74
   H2O + Pyridoxine 5'-phosphate => Phosphate + Pyridoxine  (cytosol)
   Genes: ybhA [ECW_m0821]

46. Pyridoxine kinase, EC 2.7.1.35
   ATP + Pyridoxine => ADP + H+ + Pyridoxine 5'-phosphate  (cytosol)
   Genes: pdxK [ECW_m2647]

47. Thiazole phosphate synthesis
   ATP + Dehydroglycine + 1-deoxy-D-xylulose 5-phosphate + H+ + IscS with bound sulfur + NADPH => 4-Methyl-5-(2-phosphoethyl)-thiazole + AMP + CO2 + 2 H2O + IscS sulfur acceptor protein + NADP+ + Diphosphate  (cytosol)
   Genes: iscC [ECW_m2756] and thiF [ECW_m4350] and thiH [ECW_m4347] and thiI [ECW_m0492] and thiS [ECW_m4349]

48. Thiamine-phosphate diphosphorylase, EC 2.5.1.3
   2-Methyl-4-amino-5-hydroxymethylpyrimidine diphosphate + 4-Methyl-5-(2-phosphoethyl)-thiazole + H+ => Diphosphate + Thiamin monophosphate  (cytosol)
   Genes: thiE [ECW_m4351]

49. Thiamine-phosphate kinase, EC 2.7.4.16
   ATP + Thiamin monophosphate => ADP + Thiamine diphosphate  (cytosol)
   Genes: thiL [ECW_m0486]

50. Thiamin pyrophosphatase, EC 3.6.1.-, 3.6.1.15
   H2O + Thiamine diphosphate => H+ + Phosphate + Thiamin monophosphate  (cytosol)
   Genes: nudJ [ECW_m1242]

51. ThDP adenylyl transferase, EC 2.7.7
   ADP + H+ + Thiamine diphosphate => Adenosine thiamine triphosphate + Phosphate  (cytosol)

52. ISC Cysteine desulfuration
   L-Cysteine + IscS sulfur acceptor protein => L-Alanine + IscS with bound sulfur  (cytosol)
   Genes: iscC [ECW_m2756]

53. 8-amino-7-oxononanoate synthase, EC 2.3.1.47
   L-Alanine + Pimeloyl-[acyl-carrier protein] => 8-Amino-7-oxononanoate + Acyl carrier protein + CO2  (cytosol)
   Genes: bioF [ECW_m0831]

54. Adenosylmethionine-8-amino-7-oxononanoate transaminase, EC 2.6.1.62
   8-Amino-7-oxononanoate + S-Adenosyl-L-methionine <=> S-Adenosyl-4-methylthio-2-oxobutanoate + 7,8-Diaminononanoate  (cytosol)
   Genes: bioA [ECW_m0829]

55. Dethiobiotin synthase, EC 6.3.3.3
   ATP + CO2 + 7,8-Diaminononanoate => ADP + Dethiobiotin + 3 H+ + Phosphate  (cytosol)
   Genes: bioD [ECW_m0833]

56. Biotin synthase
   [2Fe-2S] iron-sulfur cluster + S-Adenosyl-L-methionine + Dethiobiotin => [2Fe-1S] desulfurated iron-sulfur cluster + Biotin + 5'-Deoxyadenosine + H+ + L-Methionine  (cytosol)
   Genes: bioB [ECW_m0830]

57. ISC [2Fe-2S] regeneration
   [2Fe-1S] desulfurated iron-sulfur cluster + IscS with bound sulfur + IscU scaffold protein => 4 H+ + IscS sulfur acceptor protein + IscU with bound [2Fe-2S] cluster  (cytosol)
   Genes: iscC [ECW_m2756] and iscU [ECW_m2755]

58. ISC [2Fe-2S] Synthesis II
   FADH2 + 2 Fe2+ + 2 IscS with bound sulfur + IscU with bound [2Fe-2S] cluster => FAD + 6 H+ + 2 IscS sulfur acceptor protein + IscU with two bound [2Fe-2S] clusters  (cytosol)
   Genes: cyaY [ECW_m4108] and iscC [ECW_m2756] and iscU [ECW_m2755]

59. ISC [4Fe-4S] Reduction
   FADH2 + 2 H+ + IscU with two bound [2Fe-2S] clusters => FAD + IscU with bound [4Fe-4S] cluster  (cytosol)
   Genes: iscU [ECW_m2755]

60. ISC [4Fe-4S] Transfer
   4 H+ + IscU with bound [4Fe-4S] cluster => [4Fe-4S] iron-sulfur cluster + IscU scaffold protein  (cytosol)
   Genes: iscA [ECW_m2754] and iscU [ECW_m2755]

61. Iron-sulfur cluster damage (peroxide, spontaneous)
   2 [4Fe-4S] iron-sulfur cluster + Hydrogen peroxide + 2 H+ => 2 [3Fe-4S] damaged iron-sulfur cluster + 2 Iron (Fe3+) + 2 H2O  (cytosol)
   Genes: none (spontaneous)

62. Iron-sulfur cluster repair
   [3Fe-4S] damaged iron-sulfur cluster + Fe2+ => [4Fe-4S] iron-sulfur cluster  (cytosol)
   Genes: ytfE [ECW_m4573]

63. Iron-sulfur cluster damage (nitrous oxide, spontaneous)
   2 [4Fe-4S] iron-sulfur cluster + 2 H+ + 2 Nitric oxide => 2 [3Fe-4S] damaged iron-sulfur cluster + 2 Iron (Fe3+) + H2O + Nitrous oxide  (cytosol)
   Genes: none (spontaneous)

64. Fe(III) reduction
   FADH2 + 2 Iron (Fe3+) => FAD + 2 Fe2+ + 2 H+  (cytosol)
   Genes: fre [ECW_m4144]

65. Ferrochelatase, EC 4.99.1.1
   Fe2+ + Protoporphyrin => 2 H+ + Protoheme  (cytosol)
   Genes: hemH [ECW_m0547]

66. ISC [2Fe-2S] Synthesis
   FADH2 + 2 Fe2+ + 2 IscS with bound sulfur + IscU scaffold protein => FAD + 6 H+ + 2 IscS sulfur acceptor protein + IscU with bound [2Fe-2S] cluster  (cytosol)
   Genes: cyaY [ECW_m4108] and iscC [ECW_m2756] and iscU [ECW_m2755]

67. ISC [2Fe-2S] Transfer
   4 H+ + IscU with bound [2Fe-2S] cluster => [2Fe-2S] iron-sulfur cluster + IscU scaffold protein  (cytosol)
   Genes: iscA [ECW_m2754] and iscU [ECW_m2755]

68. SUF [2Fe-2S] Synthesis
   ATP + FADH2 + 2 Fe2+ + H2O + SufBCD scaffold complex + 2 SufSE with bound sulfur => ADP + FAD + 7 H+ + Phosphate + SufBCD with bound [2Fe-2S] cluster + 2 SufSE sulfur acceptor complex  (cytosol)
   Genes: cyaY [ECW_m4108] and sufB [ECW_m1850] and sufC [ECW_m1849] and sufD [ECW_m1848] and sufE [ECW_m1846] and sufS [ECW_m1847]

69. SUF [2Fe-2S] Synthesis II
   ATP + FADH2 + 2 Fe2+ + H2O + SufBCD with bound [2Fe-2S] cluster + 2 SufSE with bound sulfur => ADP + FAD + 7 H+ + Phosphate + SufBCD with two bound [2Fe-2S] clusters + 2 SufSE sulfur acceptor complex  (cytosol)
   Genes: cyaY [ECW_m4108] and sufB [ECW_m1850] and sufC [ECW_m1849] and sufD [ECW_m1848] and sufE [ECW_m1846] and sufS [ECW_m1847]

70. SUF [4Fe-4S] Reduction
   FADH2 + 2 H+ + SufBCD with two bound [2Fe-2S] clusters => FAD + SufBCD with bound [4Fe-4S] cluster  (cytosol)
   Genes: sufB [ECW_m1850] and sufC [ECW_m1849] and sufD [ECW_m1848]

71. SUF [4Fe-4S] Transfer
   4 H+ + SufBCD with bound [4Fe-4S] cluster => [4Fe-4S] iron-sulfur cluster + SufBCD scaffold complex  (cytosol)
   Genes: sufA [ECW_m1851] and sufB [ECW_m1850] and sufC [ECW_m1849] and sufD [ECW_m1848]

72. Lipoate synthase
   [4Fe-4S] iron-sulfur cluster + 2 S-Adenosyl-L-methionine + H+ + NAD+ + Octanoate (protein bound) => [2Fe-2S] iron-sulfur cluster + 2 5'-Deoxyadenosine + 2 Fe2+ + Lipoate (protein bound) + 2 L-Methionine + NADH  (cytosol)
   Genes: lipA [ECW_m0682]

73. 5'-deoxyadenosine nuclosidase
   5'-Deoxyadenosine + H2O => 5'-deoxyribose + Adenine  (cytosol)
   Genes: mtn [ECW_m0156]

74. Sirohydrochlorin ferrochelatase, EC 4.99.1.4
   Fe2+ + Sirohydrochlorin => 3 H+ + Siroheme  (cytosol)
   Genes: cysG [ECW_m3624]

75. SUF [2Fe-2S] regeneration
   [2Fe-1S] desulfurated iron-sulfur cluster + ATP + H2O + SufBCD scaffold complex + SufSE with bound sulfur => ADP + 5 H+ + Phosphate + SufBCD with bound [2Fe-2S] cluster + SufSE sulfur acceptor complex  (cytosol)
   Genes: sufB [ECW_m1850] and sufC [ECW_m1849] and sufD [ECW_m1848] and sufE [ECW_m1846] and sufS [ECW_m1847]

76. SUF [2Fe-2S] Transfer
   4 H+ + SufBCD with bound [2Fe-2S] cluster => [2Fe-2S] iron-sulfur cluster + SufBCD scaffold complex  (cytosol)
   Genes: sufA [ECW_m1851] and sufB [ECW_m1850] and sufC [ECW_m1849] and sufD [ECW_m1848]

77. SUF Cysteine desulfuration
   L-Cysteine + SufSE sulfur acceptor complex => L-Alanine + SufSE with bound sulfur  (cytosol)
   Genes: sufE [ECW_m1846] and sufS [ECW_m1847]

78. MoaD sulfuration (nadh, assumed)
   IscS with bound sulfur + MoaD Protein with bound AMP + NADH => AMP + IscS sulfur acceptor protein + MoaD Protein with thiocarboxylate + NAD+  (cytosol)
   Genes: iscC [ECW_m2756] and moaD [ECW_m0840]

79. Molybdopterin synthase
   Cyclic pyranopterin monophosphate + Copper + 2 MoaD Protein with thiocarboxylate => 5 H+ + 2 MoaD Protein with carboxylate + Molybdopterin  (cytosol)
   Genes: moaD [ECW_m0840] and moaE [ECW_m0841]

80. Molybdopterin synthase sulfurylase
   ATP + H+ + MoaD Protein with carboxylate => MoaD Protein with bound AMP + Diphosphate  (cytosol)
   Genes: moeB [ECW_m0884]

81. Molybdopterin adenylyltransferase, EC 2.7.7.75
   ATP + H+ + Molybdopterin => Adenylated molybdopterin + Diphosphate  (cytosol)
   Genes: mog [ECW_m0010]

82. Bis-molybdenum cofactor synthase
   Molybdenum cofactor + Adenylated molybdopterin => AMP + Bis-molybdenum cofactor + Copper  (cytosol)
   Genes: moeA [ECW_m0885]

83. Bis-molybdopterin guanine dinucleotide synthase (single GDP)
   Bis-molybdenum cofactor + GTP + H+ => Bis-molybdopterin mono-guanine dinucleotide + Diphosphate  (cytosol)
   Genes: mobA [ECW_m4157] or (mobA [ECW_m4157] and mobB [ECW_m4156])

84. Bis-molybdopterin guanine dinucleotide synthase
   Bis-molybdopterin mono-guanine dinucleotide + GTP + H+ => Bis-molybdopterin guanine dinucleotide + Diphosphate  (cytosol)
   Genes: mobA [ECW_m4157] or (mobA [ECW_m4157] and mobB [ECW_m4156])

85. Tungsten bispterin cofactor synthase
   Adenylated molybdopterin + Tungsten binding cofactor => AMP + Tungsten bispterin cofactor + Copper  (cytosol)
   Genes: moeA [ECW_m0885]

86. Tungsten bispterin guanine dinucleotide synthase (single GDP)
   Tungsten bispterin cofactor + GTP + H+ => Tungsten bispterin cofactor mono-guanine dinucleotide + Diphosphate  (cytosol)
   Genes: mobA [ECW_m4157] or (mobA [ECW_m4157] and mobB [ECW_m4156])

87. Tungsten bispterin guanine dinucleotide synthase
   Tungsten bispterin cofactor mono-guanine dinucleotide + GTP + H+ => Tungsten bispterin cofactor guanine dinucleotide + Diphosphate  (cytosol)
   Genes: mobA [ECW_m4157] or (mobA [ECW_m4157] and mobB [ECW_m4156])

88. Molybdenum cofactor synthase
   2 H+ + Molybdate + Adenylated molybdopterin => AMP + Copper + H2O + Molybdenum cofactor  (cytosol)
   Genes: moeA [ECW_m0885]

89. Molybdopterin cytidine dinucleotide synthase
   CTP + H+ + Molybdenum cofactor => Molybdopterin cytosine dinucleotide + Diphosphate  (cytosol)
   Genes: ygfJ [ECW_m3130]

90. Molybdopterin guanine dinucleotide synthase
   GTP + H+ + Molybdenum cofactor => Molybdopterin guanine dinucleotide + Diphosphate  (cytosol)
   Genes: mobA [ECW_m4157] or (mobA [ECW_m4157] and mobB [ECW_m4156])

91. Tungsten pterin cofactor synthase
   2 H+ + Adenylated molybdopterin + Tungstate => AMP + Copper + H2O + Tungsten binding cofactor  (cytosol)
   Genes: moeA [ECW_m0885]

92. Thiazole phosphate synthesis
   ATP + L-Cysteine + 1-deoxy-D-xylulose 5-phosphate + L-Tyrosine => 4-Hydroxy-benzyl alcohol + 4-Methyl-5-(2-phosphoethyl)-thiazole + L-Alanine + AMP + CO2 + H2O + H+ + Diphosphate  (cytosol)
   Genes: cysP [ECW_m2653] and ygaW [ECW_m2867] and (nrdH [ECW_m2870] and ygaM [ECW_m2869]) and yqjG [ECW_m3373] and ygaC [ECW_m2868]

93. Gamma-glutamylcysteine synthetase, EC 6.3.2.2
   ATP + L-Cysteine + L-Glutamate => ADP + Gamma-L-Glutamyl-L-cysteine + H+ + Phosphate  (cytosol)
   Genes: gshA [ECW_m2887]

94. Glutathione synthetase, EC 6.3.2.3
   ATP + Gamma-L-Glutamyl-L-cysteine + Glycine => ADP + Reduced glutathione + H+ + Phosphate  (cytosol)
   Genes: gshB [ECW_m3205]

95. Formaldehyde glutathione ligase (spontaneous), EC 4.4.1.22
   Formaldehyde + Reduced glutathione <=> Hydroxymethylglutathione  (cytosol)
   Genes: none (spontaneous)

96. Formaldehyde dehydrogenase, EC 1.1.1.284
   Hydroxymethylglutathione + NAD+ <=> S-Formylglutathione + H+ + NADH  (cytosol)
   Genes: frmA [ECW_m0434]

97. S-Formylglutathione hydralase, EC 3.1.2.12
   S-Formylglutathione + H2O => Formate + Reduced glutathione + H+  (cytosol)
   Genes: yeiG [ECW_m2355] or frmB [ECW_m0433]

98. Glutathione oxidoreductase, EC 1.8.1.7
   Oxidized glutathione + H+ + NADPH <=> 2 Reduced glutathione + NADP+  (cytosol)
   Genes: gor [ECW_m3759]

99. Glutamyl-tRNA synthetase, EC 6.1.1.17, 6.1.1.24
   ATP + L-Glutamate + TRNA (Glu) => AMP + L-Glutamyl-tRNA(Glu) + Diphosphate  (cytosol)
   Genes: gltX [ECW_m2631]

100. Glutamyl-tRNA reductase, EC 1.2.1.70
   L-Glutamyl-tRNA(Glu) + H+ + NADPH => L-Glutamate 1-semialdehyde + NADP+ + TRNA (Glu)  (cytosol)
   Genes: hemA [ECW_m1296]

101. Glutamate-1-semialdehyde aminotransferase, EC 5.4.3.8
   L-Glutamate 1-semialdehyde <=> 5-Amino-4-oxopentanoate  (cytosol)
   Genes: hemL [ECW_m0151]

102. Porphobilinogen synthase, EC 4.2.1.24
   2 5-Amino-4-oxopentanoate => 2 H2O + H+ + Porphobilinogen  (cytosol)
   Genes: hemB [ECW_m0443]

103. Hydroxymethylbilane synthase, EC 2.5.1.61, 4.3.1.8
   H2O + 4 Porphobilinogen => Hydroxymethylbilane + 4 Ammonium  (cytosol)
   Genes: hemC [ECW_m4106]

104. Uroporphyrinogen-III synthase, EC 4.2.1.75
   Hydroxymethylbilane => H2O + Uroporphyrinogen III  (cytosol)
   Genes: hemD [ECW_m4105]

105. Uroporphyrinogen methyltransferase, EC 2.1.1.107
   2 S-Adenosyl-L-methionine + Uroporphyrinogen III => 2 S-Adenosyl-L-homocysteine + Dihydrosirohydrochlorin + H+  (cytosol)
   Genes: hemX [ECW_m4104] or cysG [ECW_m3624]

106. Sirohydrochlorin dehydrogenase (NAD), EC 1.3.1.76
   Dihydrosirohydrochlorin + NAD+ => H+ + NADH + Sirohydrochlorin  (cytosol)
   Genes: cysG [ECW_m3624]

107. Sirohydrochlorin cobaltochelatase, EC 4.99.1.3
   Co2+ + Dihydrosirohydrochlorin => Cobalt-precorrin-2 + 2 H+  (cytosol)
   Genes: ubiD [ECW_m4143]